Reaction: NADH + 2 H(+) + 12-oxo-leukotriene B4 = 10,11-dihydro-12-oxo-LTB4 + NAD(+)
Mass and charge balanced.
Compounds:
- NADH (MNXM10; chebi:57945), C21H27N7O14P2, charge -2, SMILES NC(=O)C1=CN([C@@H]2O[C@H](COP(=O)([O-])OP(=O)([O-])OC[C@H]3O[C@@H](N4C=NC5=C4N=CN=C5N)[C@H](O)[C@@H]3O)[C@@H](O)[C@H]2O)C=CC1
- H(+) (MNXM1; mnx:PROTON), H, charge 1, SMILES [H+]
- 12-oxo-leukotriene B4 (MNXM6635; chebi:133309), C20H29O4, charge -1, SMILES CCCCC/C=C\CC(=O)/C=C/C=C/C=C\[C@@H](O)CCCC(=O)[O-]
- 10,11-dihydro-12-oxo-LTB4 (MNXM33026; chebi:175292), C20H32O4, charge 0, SMILES CCCCC/C=C\CC(=O)CC/C=C/C=C\[C@H](O)CCCC(=O)O
- NAD(+) (MNXM8; chebi:57540), C21H26N7O14P2, charge -1, SMILES NC(=O)C1=CC=C[N+]([C@@H]2O[C@H](COP(=O)([O-])OP(=O)([O-])OC[C@H]3O[C@@H](N4C=NC5=C4N=CN=C5N)[C@H](O)[C@@H]3O)[C@@H](O)[C@H]2O)=C1

The same reaction in each source database:
- BiGG: Nicotinamide adenine dinucleotide + 10,11-dihydro-12-oxo-LTB4 = H+ + Nicotinamide adenine dinucleotide - reduced + 12-oxo-leukotriene B4
- VMH: h + Nicotinamide adenine dinucleotide - reduced + 12-oxo-leukotriene B4 => Nicotinamide adenine dinucleotide + 10,11-dihydro-12-oxo-LTB4

Names: RE3430C; RE3430

Source identifiers: BiGG RE3430C_1, BiGG RE3430M, BiGG RE3430X, VMH RE3430C, VMH RE3430M, VMH RE3430X
MetaNetX MNXR103898
